MNXR122013: RXN-7732.c

Reaction: UDP + narirutin + H(+) = UDP-beta-L-rhamnose + (2S)-naringenin 7-O-beta-D-glucoside
Mass and charge balanced.
Compounds:
- UDP (MNXM1102128; chebi:58223), C9H11N2O12P2, charge -3, SMILES O=C1C=CN([C@@H]2O[C@H](COP(=O)([O-])OP(=O)([O-])[O-])[C@@H](O)[C@H]2O)C(=O)N1
- narirutin (MNXM1371984; chebi:28705), C27H32O14, charge 0, SMILES C[C@@H]1O[C@@H](OC[C@H]2O[C@@H](OC3=CC4=C(C(=O)C[C@@H](C5=CC=C(O)C=C5)O4)C(O)=C3)[C@H](O)[C@@H](O)[C@@H]2O)[C@H](O)[C@H](O)[C@H]1O
- H(+) (MNXM1; mnx:PROTON), H, charge 1, SMILES [H+]
- UDP-beta-L-rhamnose (MNXM1104675; chebi:83836), C15H22N2O16P2, charge -2, SMILES C[C@@H]1O[C@H](OP(=O)([O-])OP(=O)([O-])OC[C@H]2O[C@@H](N3C=CC(=O)NC3=O)[C@H](O)[C@@H]2O)[C@H](O)[C@H](O)[C@H]1O
- (2S)-naringenin 7-O-beta-D-glucoside (MNXM1108310; chebi:28327), C21H22O10, charge 0, SMILES O=C1C[C@@H](C2=CC=C(O)C=C2)OC2=C1C(O)=CC(O[C@@H]1O[C@H](CO)[C@@H](O)[C@H](O)[C@H]1O)=C2
EC numbers: 2.4.1.-; 2.4.1.M88

The same reaction in each source database:
- MetaCyc RXN-7732: UDP-beta-L-rhamnose + prunin => narirutin + UDP + H+
- ModelSEED rxn24413 (RXN-7732.c): UDP-L-rhamnose + Prunin = UDP + Narirutin
